Glucagon-Like Peptide-1 Receptor Agonists (GLP-1 RA) in Diabetes-Related Neurodegenerative Diseases
The Role of Glucagon-Like Peptide-1 Receptor Agonists (GLP-1 RA) in Diabetes-Related Neurodegenerative Diseases. Dihe Cheng, et al. Drug Des Devel Ther. 2022;16:665-684. PMC8943601, F1

Insulin and GLP-1-dependent intracellular signal transduction pathways are similar. Insulin binds to the insulin receptor and further activates the PI3K/Akt and MAPK pathways signaling. PI3K/Akt pathway modulates some cellular processes, such as cell survival, proliferation, apoptosis, protein synthesis, inflammation, ER stress, mitochondrial function, autophagy, synaptic strength in neurodegenerative disorders. MAPK pathway regulates various cellular activities including synaptic plasticity and neuroinflammation. When GLP-1 binds to the GLP-1 receptor, adenosine cyclase is activated and intracellular cAMP increases, thereby activating PKA and PI3K. The downstream pathways are mainly the PI3K and MAPK pathways; hence, the GLP-1 signaling and insulin signaling pathways are similar and partially overlapping.

Automatic matches of the figure's words to Homo sapiens gene names (unchecked): IRS1, BAD, MTOR
